Rha-(a1,3)-Rha-(a1,3)-Rha-(a1,3)-N-acetylglucosamine pyrophosphorylundecaprenol (cpd17087) in ModelSEED biochemistry

formula C82H143N4O32P5, charge 0

Formed in:
- 4 H+ + 2 GDP-D-rhamnose + Rha-(alpha1,3)-N-acetylglucosamine pyrophosphorylundecaprenol <=> 2 GMP + Rha-(a1,3)-Rha-(a1,3)-Rha-(a1,3)-N-acetylglucosamine pyrophosphorylundecaprenol (rxn13900)
Consumed in:
- 2 H+ + GDP-D-rhamnose + Rha-(a1,3)-Rha-(a1,3)-Rha-(a1,3)-N-acetylglucosamine pyrophosphorylundecaprenol <=> GMP + Rha-(a1,2)-Rha-(a1,3)-Rha-(a1,3)-Rha-(a1,3)-N-acetylglucosamine pyrophosphorylundecaprenol (rxn13901)